A pathway in Homo sapiens.

Steps of the pathway (the order is not curated; it follows the arrows of the diagram):
1. TGFB1 -> SMAD2 (dashed line)
2. EPHA3 -> AKT1 {S73} (dashed line)
3. EPHA3 -> MAPK8 {Y185, T183} (dashed line)
4. AKT1 {S73} drives transcription or translation of DDIT3 (dashed line)
5. AKT1 {S73} drives transcription or translation of (COX2, MMP1, IL6, CXCL8, TNF, IL8 (CXCL8), SOCS3, IL10, ICAM1) (dashed line)
6. MAPK8 {Y185, T183} drives transcription or translation of DDIT3 (dashed line)
7. JAK2 {P}:JAK1 {P}:TYK2 {P} complex => STAT1 {Y705, Y701, S727} (dashed line)
8. JAK2 {P}:JAK1 {P}:TYK2 {P} complex => STAT3 {Y705, S727} (dashed line)
9. STAT1 {Y705, Y701, S727} -| MPO (dashed line)
10. STAT3 {Y705, S727} is linked to RELA {S536} (with STAT1 {Y705, Y701, S727}; this step -> (Ccl3, Mpo, Mmp9, Mmp2, Tnf, Ccl20, Cxcl2, Csf, IL8 (CXCL8), IL1B, CCL20, IL33, DEFB4 (DEFB4A), Il4, Il13, Il33, Il17a, CXCL8, TNF, STAT1, STAT3, CSF2) (transcription/translation))
11. STAT3 {Y705, S727} -| MPO (dashed line)
12. PIK3CA {P} -> AKT1 {S73} (dashed line)
13. MAPK3 {T202, Y204}:MAPK1 {Y187, T185} complex -> NFKBIA {S32} (dashed line)
14. NFKBIA {S32} -> RELA {S536} (dashed line)
15. RELA {S536} -> RELA {S536} (dashed line)
16. RELA {S536} drives transcription or translation of (Nos2, Cd80, Tnf, COX2, MMP1, IL6, TNFSF11, TRAP, OCSTAMP, ATP6V0D2, CTSK, NFATC1, DCSTAMP, CXCL8, TNF, IL8 (CXCL8), SOCS3, IL10, ICAM1, Il6, Il10) (dashed line)
17. MAPK8 {Y185, T183}:MAPK9 {T183, Y185} complex -> JUN {S73} (dashed line)
18. JUN {S73} -> JUN {S73} (dashed line)
19. JUN {S73} drives transcription or translation of (Nos2, Cd80, Tnf, COX2, MMP1, IL6, TNFSF11, TRAP, OCSTAMP, ATP6V0D2, CTSK, NFATC1, DCSTAMP, CXCL8, TNF, IL8 (CXCL8), SOCS3, IL10, ICAM1, Il6, Il10) (dashed line)
20. MAPK14 {T180, Y182} -> RELA {S536} (dashed line)
21. CY <=> NU (dashed line)

Also drawn, without a connecting line: IL8 (CXCL8); Il4; IL1B; TNFSF11; Il13; Il6; IL6; CCL20; TRAP; TNF; Il33; Il10; IL10; IL33; CTSK; COX2; Il17a; Cd80; DEFB4 (DEFB4A); NFATC1; MMP1; Ccl20; Nos2; MMP9; DCSTAMP; IL17A; Tnf; ACTA2; OCSTAMP; RORC; DDIT3; CASP3; Ccl3; ATP6V0D2; cleaved CASP3; Mpo; CXCL8; Mmp9; BAX; Mmp2; SOCS3; CSF2; ICAM1; STAT1; Cxcl2; Csf; STAT3; Protein {P}

Gene products (65): IL10RB, IL20RA, JAK2, Nos2, Cd80, Tnf, TGFB1, SMAD2, CASP3, BAX, IL6, IL10, TNF, MMP9, ACTA2, MAPK3, MAPK1, MAPK8, MAPK14, STAT1, COX2, MMP1, NFKBIA, STAT3, TNFSF11, TRAP, OCSTAMP, ATP6V0D2, CTSK, NFATC1, DCSTAMP, IL26, EPHA3, AKT1, DDIT3, IL1B, IL17A, RORC, RELA, CXCL8, MAPK9, Ccl3, Mpo, Mmp9, Mmp2, Ccl20, Cxcl2, Csf, JAK1, TYK2, CCL20, IL33, DEFB4A, Il4, Il13, Il33, Il17a, SOCS3, CSF2, MPO, ICAM1, PIK3CA, Il6, Il10, JUN

This is the pathway: IL26 signaling
Homo sapiens pathway, WikiPathways WP5347
Classified as: signaling pathway; interleukin-6 signaling pathway

A comprehensive network map of IL-26 signaling pathway

Diagram labels: Heterodimeric receptor complex; IL26 interacts with EPH Receptor A3 and inhibits EGFR-TKI-induced endoplasmic reticulum stress; IL26 exacerbates liver fibrosis by promoting the proliferation and activation of hepatic stellate cells; Atopic dermatitis; Involved in human epidermal keratinocytes; IL-26 overexpression induces proinflammation in asthmatic patients; Macrophage differentiation in RAW264.7 cells; Induces antiapoptosis and tumor growth in murine and human TNBC cells; Asthma; Involved in osteoclastogenesis in RA (rheumatoid arthritis) fibroblast-like synoviocytes (FLSs); Supresses apoptosis and promotes liver fibrosis of hepatic stellate cells (HSCs); Rheumatoid arthritis; Liver fibrosis; Induces proinflammatory effects in human articular chondrocytes (HACs, keratinocytes and colonic subepithelial myofibroblasts/adenocarcinoma; Involved in antibacterial host defense; Facilitates innate immune response in bronchoalveolar space of mice; LEGEND; Post translational modification; Protein; Translocation; Regulation of protein/gene expression; mRNA; Gene/Protein; Cytoplasm; Regulated gene
Literature for components:
- JAK2 {P}: PMID 31465744
- Nos2: PMID 32290250
- Cd80: PMID 32290250
- Tnf: PMID 32290250
- TGFB1: PMID 31933827
- SMAD2: PMID 31933827
- CASP3: PMID 31933827
- cleaved CASP3: PMID 31933827
- BAX: PMID 31933827
- IL6: PMID 31933827
- IL10: PMID 31933827
- TNF: PMID 31933827
- MMP9: PMID 31933827
- ACTA2: PMID 31933827
- MAPK3 {T202, Y204}: PMID 34572149, 28852311, 18483078, 31831038, 31948053
- MAPK1 {Y187, T185}: PMID 34572149, 28852311, 18483078, 31831038
- MAPK8 {Y185, T183}: PMID 34572149, 28852311, 18483078, 31831038, 34021125
- MAPK14 {T180, Y182}: PMID 34572149, 28852311, 31831038
- STAT1 {Y705, Y701, S727}: PMID 34572149, 15178681, 28852311, 18483078, 31831038, 31465744
- COX2: PMID 34572149
- MMP1: PMID 34572149
- IL6: PMID 34572149, 28852311
- NFKBIA {S32}: PMID 31831038
- STAT3 {Y705, S727}: PMID 15178681, 28852311, 18483078, 31831038, 31465744, 31948053
- TNFSF11: PMID 31831038
- TRAP: PMID 31831038
- OCSTAMP: PMID 31831038
- ATP6V0D2: PMID 31831038
- CTSK: PMID 31831038
- NFATC1: PMID 31831038
- DCSTAMP: PMID 31831038
- IL26: PMID 34021125
- EPHA3: PMID 34021125
- AKT1 {S73}: PMID 34021125, 28852311
- DDIT3: PMID 34021125
- IL1B: PMID 32099415
- IL6: PMID 32099415
- TNF: PMID 32099415
- IL17A: PMID 32099415
- RORC: PMID 32099415
- RELA {S536}: PMID 32290250
- CXCL8: PMID 15178681, 28852311, 18483078
- MAPK9 {T183, Y185}: PMID 28852311, 18483078
- TNF: PMID 18483078
- Ccl3: PMID 29206862
- Mpo: PMID 29206862
- Mmp9: PMID 29206862
- Mmp2: PMID 29206862
- Tnf: PMID 29206862
- Ccl20: PMID 29206862
- Cxcl2: PMID 29206862
- Csf: PMID 29206862
- JAK1 {P}: PMID 31465744
- TYK2 {P}: PMID 31465744
- IL8 (CXCL8): PMID 31465744
- IL1B: PMID 31465744
- CCL20: PMID 31465744
- IL33: PMID 31465744
- DEFB4 (DEFB4A): PMID 31465744
- Il4: PMID 31465744
- Il13: PMID 31465744
- Il33: PMID 31465744
- Il17a: PMID 31465744
- Ccl20: PMID 31465744
- IL8 (CXCL8): PMID 18483078
- SOCS3: PMID 18483078
- CXCL8: PMID 25291379
- IL1B: PMID 25291379
- TNF: PMID 25291379
- STAT1: PMID 25291379
- STAT3: PMID 25291379
- CSF2: PMID 25291379
- MPO: PMID 25291379
- IL10: PMID 15178681
- ICAM1: PMID 15178681
- PIK3CA {P}: PMID 28852311
- RELA {S536}: PMID 32290250, 28852311
- Il6: PMID 32290250
- Il10: PMID 32290250
- JUN {S73}: PMID 34572149, 28852311
References:
- Zhang X et al. (2019) Interleukin-26 promotes the proliferation and activation of hepatic stellate cells to exacerbate liver fibrosis by the TGF-B1/Smad2 signaling pathway. Int J Clin Exp Pathol. PMID 31933827
- Bao A et al. (2017) Recombinant human IL-26 facilitates the innate immune response to endotoxin in the bronchoalveolar space of mice in vivo. PLoS One. PMID 29206862
- Kamijo H et al. (2020) Increased IL-26 Expression Promotes T Helper Type 17- and T Helper Type 2-Associated Cytokine Production by Keratinocytes in Atopic Dermatitis. J Invest Dermatol. PMID 31465744
- Hor S et al. (2004) The T-cell lymphokine interleukin-26 targets epithelial cells through the interleukin-20 receptor 1 and interleukin-10 receptor 2 chains. J Biol Chem. PMID 15178681
- Lee KA et al. (2019) Promotion of osteoclastogenesis by IL-26 in rheumatoid arthritis. Arthritis Res Ther. PMID 31831038
- Itoh T et al. (2021) IL-26 mediates epidermal growth factor receptor-tyrosine kinase inhibitor resistance through endoplasmic reticulum stress signaling pathway in triple-negative breast cancer cells. Cell Death Dis. PMID 34021125
- Fujii M et al. (2017) Expression of Interleukin-26 is upregulated in inflammatory bowel disease. World J Gastroenterol. PMID 28852311
- Louhaichi S et al. (2020) Sputum IL-26 Is Overexpressed in Severe Asthma and Induces Proinflammatory Cytokine Production and Th17 Cell Generation: A Case-Control Study of Women. J Asthma Allergy. PMID 32099415
- Lin YH et al. (2020) Interleukin 26 Skews Macrophage Polarization Towards M1 Phenotype by Activating cJUN and the NF-kB Pathway. Cells. PMID 32290250
- Dambacher J et al. (2009) The role of the novel Th17 cytokine IL-26 in intestinal inflammation. Gut. PMID 18483078
- Mayer P et al. (2020) The Microarchitecture of Pancreatic Cancer as Measured by Diffusion-Weighted Magnetic Resonance Imaging Is Altered by T Cells with a Tumor Promoting Th17 Phenotype. Int J Mol Sci. PMID 31948053
- Chen YT et al. (2021) Interleukin-26 Has Synergistic Catabolic Effects with Palmitate in Human Articular Chondrocytes via the TLR4-ERK1/2-c-Jun Signaling Pathway. Cells. PMID 34572149
- Che KF et al. (2014) Interleukin-26 in antibacterial host defense of human lungs. Effects on neutrophil mobilization. Am J Respir Crit Care Med. PMID 25291379